Caption: Simplified depiction of Listeria monocytogenes’ impact on host cell processes. Upon invasion, L. monocytogenes initiates a series of signaling cascades within host cells. The presence of potassium ions (K+) inhibits the activation of the E2 ubiquitin-conjugating enzyme Ubc9, which negatively influences the expression of MAD5 and IFN-1, leading to the promotion of autophagy. In contrast, the bacteria stimulate the production of TGF-β, which induces apoptosis. Additionally, Listeria infection activates the NF-κB pathway, resulting in the upregulation of the anti-apoptotic Bcl-2 proteins, thereby promoting cell survival
Paper: Host SUMOylation in bacterial infections and immune defense mechanisms. Yuhua Xu, et al. Front Microbiol. 2025;16(NA). PMC12241045, F2
Pathway figure: Simplified depiction of Listeria monocytogenes’ impact on host cell processes
